Caption: Summary of cellular effects and proposed mechanism of the miR-21-5p effect in response to lipid. A: a simplified diagram of components of glucose and fatty acid oxidation pathways relating to this study. B: increased miR-21-5p levels would be expected to suppress of peroxisome proliferator-activated receptor (PPAR)-α, and possible other genes, when palmitic acid (PA) is added. This would reduce fatty acid oxidation (FAO) and increase glucose oxidation. Attenuated lipid uptake would reduce intracellular lipid levels, and lower β-oxidation could reduce reactive oxygen species (ROS) and result in the observed decrease in lipid peroxidation. It is also possible that miR-21-5p may inhibit oxidative stress (gray hatched line). In this scenario, increasing extracellular lipid or treatment with etomoxir (ETO) would not reduce the oxygen consumption rate because the FAO and uptake machinery regulated by PPAR-α would already be attenuated and the cells more reliant on the glycolytic pathway. C: reduced miR-21-5p levels in the presence of elevated extracellular lipid would be expected to relieve suppression of PPAR-α, leading to an increase in cellular lipid uptake and fatty acid oxidation and reduced reliance on glucose oxidation. Increased lipid content was observed in anti-miR-21-5p-treated cells. The increased β-oxidation may augment ROS production, leading to enhanced peroxidation of the intracellular lipid. In this situation, ETO treatment would impact the oxygen consumption rate because the cells have made FAO the predominant metabolic pathway. The reduction of the oxygen consumption rate in response to exogenous PA may be caused by lipotoxicity related to the increased uptake. Our results indicate that increases or decreases in miR-21-5p modulate mitochondrial respiration by shifting the balance of fatty acid and glucose oxidation. In total, these findings suggest that there is an optimal level of miR-21-5p. CPT1a, carnitine palmitoyltransferase I; FFA, free fatty acid.
Paper: miR-21-5p regulates mitochondrial respiration and lipid content in H9C2 cells. Victoria L. Nasci, et al. Am J Physiol Heart Circ Physiol. 2019 Mar 1;316(3):H710-H721. PMC6459316, F8
Pathway figure: Summary of cellular effects and proposed mechanism of the miR-21-5p effect in response to lipid
